Type: protein
Organism: Homo sapiens

Curated causal relations that act on it:
1. PRKCA (Protein kinase C alpha type) up-regulates [this protein] by phosphorylation at Ser1152 (SERLKRTsQKVDLAL), Ser1145 (RDKRESDsERLKRTS).
  Evidence (PMID 15590641; Homo sapiens): Phorbol ester-induced activation of protein kinase c (pkc) increased the ca(2+) sensitivity of wild-type [this protein] but not of two mutants mutated at putative pkc phosphorylation sites.

Regulated entity: TRPM4
Identifier: Q8TD43
Protein name: Transient receptor potential cation channel subfamily M member 4